ADD2: innate immunity interactions
Curated in InnateDB. Organism: Homo sapiens.

APP interacts with ADD2 (physical association). protein array, PMID 21832049